Reaction: O2 + 2-Oxoglutarate + Histone H3(1-24)-[dimethyl]K9 <-> CO2 + Succinate + Formaldehyde + Histone H3(1-24) (SABIO-RK)

Homo sapiens: [histone H3]-dimethyl-L-lysine9 demethylase (EC 1.14.11.65), KDM7A (Q6ZMT4). Source: Enzymatic and structural insights for substrate specificity of a family of jumonji histone lysine demethylases (PMID 20023638).
  O2 + Histone H3(1-24)-[dimethyl]K9 + 2-Oxoglutarate => Succinate + CO2 + Histone H3(1-24) + Formaldehyde; cofactor Fe2+
  Histone H3(1-24)-[dimethyl]K9 + O2 + 2-Oxoglutarate => Histone H3(1-24) + Formaldehyde + CO2 + Succinate; cofactor Fe2+
  2-Oxoglutarate + Histone H3(1-24)-[dimethyl]K9 + O2 => Histone H3(1-24) + Formaldehyde + Succinate + CO2; inhibited by Histone H3(1-24)-[trimethyl]K4-[dimethyl]K9; cofactor Fe2+
  values for mutant PHF8(1-447), 37.0 °C: Km(Histone H3(1-24)-[dimethyl]K9) 0.000134 M, kcat(Histone H3(1-24)-[dimethyl]K9) 0.0003389 s^-1, kcat/Km(Histone H3(1-24)-[dimethyl]K9) 2.778 M^-1 s^-1
  values for mutant KIAA1718(96-488), 37.0 °C: Km(Histone H3(1-24)-[dimethyl]K9) 1.25e-05 M, kcat(Histone H3(1-24)-[dimethyl]K9) 0.001667 s^-1, kcat/Km(Histone H3(1-24)-[dimethyl]K9) 133.3 M^-1 s^-1
  values for mutant KIAA1718(1-488), 37.0 °C: Km(Histone H3(1-24)-[dimethyl]K9) 0 M, kcat(Histone H3(1-24)-[dimethyl]K9) 0.001806 s^-1
Homo sapiens: [histone H3]-dimethyl-L-lysine9 demethylase (EC 1.14.11.65), PHF8 (Q9UPP1). Source: Enzymatic and structural insights for substrate specificity of a family of jumonji histone lysine demethylases (PMID 20023638).
  Histone H3(1-24)-[dimethyl]K9 + O2 + 2-Oxoglutarate => CO2 + Succinate + Histone H3(1-24) + Formaldehyde; cofactor Fe2+
  values for mutant PHF8(1-447), 37.0 °C: Km(Histone H3(1-24)-[dimethyl]K9) 0.000134 M, kcat(Histone H3(1-24)-[dimethyl]K9) 0.0003389 s^-1, kcat/Km(Histone H3(1-24)-[dimethyl]K9) 2.778 M^-1 s^-1
  values for mutant KIAA1718(96-488), 37.0 °C: Km(Histone H3(1-24)-[dimethyl]K9) 1.25e-05 M, kcat(Histone H3(1-24)-[dimethyl]K9) 0.001667 s^-1, kcat/Km(Histone H3(1-24)-[dimethyl]K9) 133.3 M^-1 s^-1
  values for mutant KIAA1718(1-488), 37.0 °C: Km(Histone H3(1-24)-[dimethyl]K9) 0 M, kcat(Histone H3(1-24)-[dimethyl]K9) 0.001806 s^-1